obatoclax
organism not stated, Comparative Toxicogenomics Database, MeSH C520962

Obatoclax results in decreased activity of protein:
- BCL2 (PMID 26954606)

Interactions in context:
- obatoclax inhibits the reaction [MCL1 protein binds to BAK1 protein] (PMID 21750559)

Effects on cell and tissue processes:
- [obatoclax inhibits the reaction [MCL1 protein binds to BAK1 protein]] which results in increased cell death (PMID 21750559)
